Choline sulfate (cpd00681) in ModelSEED biochemistry

formula C5H13NO4S, charge 0, mass 183.0; SMILES C[N+](C)(C)CCO[S-](=O)(=O)=O; InChIKey WXCQAWGXWVRCGP-UHFFFAOYSA-N

Synonyms: 2-(trimethylammonio)ethyl sulfate; choline sulfate betaine

KEGG C00919; MetaCyc CPD-543; ChEBI 16822; BiGG chols

Formed in:
- 3-phosphoadenylylsulfate + Choline <=> Adenosine 3-5-bisphosphate + H+ + Choline sulfate (rxn00755, EC 2.8.2.6)
- H2O [inside] + ATP [inside] + Choline sulfate [outside] => ADP [inside] + Phosphate [inside] + H+ [inside] + Choline sulfate [inside] (rxn05184)
- Choline sulfate [inside] <=> Choline sulfate [outside] (rxn12791)
Consumed in:
- H2O + Choline sulfate <=> Sulfate + H+ + Choline (rxn00756, EC 3.1.6.6)